Relations of Homo sapiens SNORD18C in Comparative Toxicogenomics Database, through Pathway Commons

SNORD18C is affected by benzo[a]pyrene [PMID 27901495].